Syk inhibitor II
Type: synthetic organic

Targets:
- spleen associated tyrosine kinase [SYK] (inhibitor, inhibition; pIC50 7.4; human; PMID 15990316)
- zeta chain of T cell receptor associated protein kinase 70 [ZAP70] (inhibitor, inhibition; pIC50 4.9; human; PMID 15990316)